Organism: Homo sapiens
Source: GPCRdb, subfamily

Members (2):
- BDKRB1, BDKRB2

Category: Bradykinin receptors